Relations of Homo sapiens DAO in PathBank, through Pathway Commons
The pairs below are inferred automatically from reactions and complexes. Any citations are for those, not for the pair itself.

DAO catalyses a step that precedes the step catalysed by CAT [PMID 1999334, 8103425, 8769411, 9153402, 10656833, 10666617 and 8 more]; DDO; IL4I1; TYRP1.